Organism: Homo sapiens
Source: UniProt family, subfamily

Members (2):
1. ABHD4, ABHD5

Category: ABHD4/ABHD5